(aminomethyl)phosphonate degradation

Organisms with evidence: Escherichia coli str. K-12 substr. MG1655, Sinorhizobium meliloti 1021, Arabidopsis thaliana, Saccharomyces cerevisiae, Mycoplasmoides pneumoniae M129
Source: MetaCyc

Steps:
1. (aminomethyl)phosphonate + acetyl-CoA => (acetamidomethyl)phosphonate + coenzyme A (EC 2.3.1.280; RXN0-7014)
   enzyme: aminomethylphosphonate N-acetyltransferase [Escherichia coli], encoded by phnO (b4093); located in cytosol
2. (acetamidomethyl)phosphonate + ATP => α-D-ribose 1-(acetamidomethylphosphonate) 5-triphosphate + adenine (EC 2.7.8.37; RXN-17954)
   enzyme: α-D-ribose-1-(2-N-acetamidomethylphosphonate)-5-triphosphate synthase [Escherichia coli], encoded by phnL (b4096) + phnH (b4100) + phnG (b4101) + phnI (b4099); located in inner membrane (sensu Gram-negative Bacteria), cytosol
3. α-D-ribose 1-(acetamidomethylphosphonate) 5-triphosphate + H2O => α-D-ribose-1-(2-N-acetamidomethylphosphonate) 5-phosphate + diphosphate + H+ (EC 3.6.1.63; RXN-17955)
   enzyme: α-D-ribose-1-(2-N-acetamidomethylphosphonate)-5-triphosphate diphosphatase [Escherichia coli], encoded by phnM (b4095); located in cytosol
4. S-adenosyl-L-methionine + α-D-ribose-1-(2-N-acetamidomethylphosphonate) 5-phosphate + a reduced unknown electron carrier => 5-phospho-α-D-ribose 1,2-cyclic phosphate + N-methylacetamide + 5'-deoxyadenosine + L-methionine + H+ + an oxidized unknown electron carrier (EC 4.7.1.1; RXN-17956)
   enzyme: carbon-phosphorous lyase [Escherichia coli], encoded by phnJ (b4098); cofactors: a [4Fe-4S] iron-sulfur cluster; activated by dithionite; located in cytosol
5. 5-phospho-α-D-ribose 1,2-cyclic phosphate + H2O => H+ + α-D-ribose 1,5-bisphosphate (EC 3.1.4.55; RXN0-6710)
   enzyme: 5-phospho-α-D-ribosyl 1,2-cyclic phosphate phosphodiesterase [Escherichia coli], encoded by phnP (b4092); cofactors: Mn2+; located in cytosol
   enzyme: phosphoribosyl 1,2-cyclic phosphate phosphodiesterase [Sinorhizobium meliloti], encoded by duf1045 (Q92UG1)
6. α-D-ribose 1,5-bisphosphate + ATP <=> 5-phospho-α-D-ribose 1-diphosphate + ADP (EC 2.7.4.23; RXN0-1401)
   enzyme: ribose 1,5-bisphosphate phosphokinase [Sinorhizobium meliloti], encoded by phnN (Q92V75)
   enzyme: ribose 1,5-bisphosphate phosphokinase [Escherichia coli], encoded by phnN (b4094); located in cytosol
7. adenine + 5-phospho-α-D-ribose 1-diphosphate => AMP + diphosphate (EC 2.4.2.7; ADENPRIBOSYLTRAN-RXN)
   enzyme: adenine phosphoribosyltransferase [Arabidopsis thaliana], encoded by APT1 (At1g27450); located in cytosol
   enzyme: adenine phosphoribosyltransferase [Sinorhizobium meliloti], encoded by apt (R02360)
   enzyme: adenine phosphoribosyltransferase [Saccharomyces cerevisiae], encoded by APT1 (YML022W)
   enzyme: adenine phosphoribosyltransferase [Escherichia coli], encoded by apt (b0469); cofactors: Mg2+; inhibited by ppGpp, dAMP, dATP, a ribonucleoside triphosphate (competitive), ATP, AMP (competitive), diphosphate (allosteric), Mg2+ (competitive), dADP, Ca2+; located in cytosol
   enzyme: adenine phosphoribosyltransferase, gene not recorded (protein adenine-guanine phosphoribosyltransferase)
8. H2O + diphosphate => H+ + 2 phosphate (EC 3.6.1.1; INORGPYROPHOSPHAT-RXN)
   enzyme: inorganic pyrophosphatase [Escherichia coli], encoded by ppa (b4226); cofactors: Mg2+; inhibited by fluoride, Ca2+ (competitive); located in cytosol
   enzyme: inorganic pyrophosphatase [Mycoplasma pneumoniae], encoded by ppa (MPN_528); located in cytosol
   enzyme: diphosphate phosphatase [Escherichia coli], encoded by phoA (b0383); located in periplasm (sensu Gram-negative Bacteria)
   enzyme: inorganic diphosphatase [Sinorhizobium meliloti], encoded by ppa (R03087)

Genes (14): phnO, phnL, phnH, phnG, phnI, phnM, phnJ, phnP, duf1045, phnN, APT1, apt, ppa, phoA

Identifier: PWY-7805
Pathway class: Phosphonate Compound Degradation
Expected taxonomic range: Bacteria
